Srs2 DNA helicase is involved in checkpoint response and its regulation requires a functional Mec1-dependent pathway and Cdk1 activity
Srs2 DNA helicase is involved in checkpoint response and its regulation requires a functional Mec1-dependent pathway and Cdk1 activity. Giordano Liberi, et al. EMBO J. 2000 Sep 15;19(18):5027-5038. PMC314228

Fig. 7. Model for the intra-S DNA damage checkpoint. (A) DNA damage during S phase leads to phosphorylation of RP-A and Rad53 mediated by Mec1. Active Rad53 modulates the target specificity of Cdk1*, causing inhibition of pol–prim phosphorylation and modification of Srs2. (B) Replication forks encountering DNA damage have the option, in the presence of a functional SRS2 gene product, to switch the template copying the newly synthesized lagging strand, thus bypassing the DNA lesion. The re-establishment of a conventional replication fork can occur by reverse branch migration. This mechanism allows duplication of a damaged template without leaving gaps opposite the lesions. In the absence of Srs2, a faster replication mechanism, involving repriming downstream of the damage, is favoured. This generates gapped DNA molecules that will be highly recombinogenic, likely to lead to increased genomic instability (see text for details).

Candidate Homo sapiens genes, from OCR of the figure and alias matching: CDK1, RPA1, ATR, FASTK, CHEK2
